(3R)-3-Isopropenyl-6-oxoheptanoate (cpd08259) in ModelSEED biochemistry

formula C10H15O3, charge -1, mass 183.0; SMILES C=C(C)[C@H](CCC(C)=O)CC(=O)[O-]; InChIKey NJOIWWRMLFSDTM-SECBINFHSA-M

Synonyms: (3R)-3-Isopropenyl-6-oxoheptanoic acid; (3R)-4-methyl-3-(3-oxobutyl)pent-4-enoate; (3R)-6-oxo-3-(prop-1-en-2-yl)heptanoate

KEGG C11405; MetaCyc CPD-10053; ChEBI 29001

Formed in:
- (3R)-6-Hydroxy-3-isopropenyl-heptanoate => 2 H+ + (3R)-3-Isopropenyl-6-oxoheptanoate (rxn04260)
- NADPH + O2 + (1S,4R)-1-Hydroxy-2-oxolimonene => H2O + NADP + (3R)-3-Isopropenyl-6-oxoheptanoate (rxn04266, EC 1.14.13.105)
- (4R)-7-Hydroxy-4-isopropenyl-7-methyl-2-oxo-oxepanone => H+ + (3R)-3-Isopropenyl-6-oxoheptanoate (rxn16229, EC 1.14.13.105)
- NAD + (3R,6R)-6-hydroxy-3-isopropenylheptanoate <=> NADH + H+ + (3R)-3-Isopropenyl-6-oxoheptanoate (rxn25547)
- (3R,6R)-3-isopropenyl-4-hydroxy-hexano-6-lactone => H+ + (3R)-3-Isopropenyl-6-oxoheptanoate (rxn25558)
- H2O + NADP + 8-Oxogeranial => NADPH + (3R)-3-Isopropenyl-6-oxoheptanoate (rxn36400, EC 1.2.1.5)
- H2O + NAD + 8-Oxogeranial => NADH + (3R)-3-Isopropenyl-6-oxoheptanoate (rxn36401, EC 1.2.1.5)
- (4R,7R)-7-hydroxy-4-isopropenyl-7-methyloxepan-2-one => H+ + (3R)-3-Isopropenyl-6-oxoheptanoate (rxn53781)
Consumed in:
- ATP + CoA + (3R)-3-Isopropenyl-6-oxoheptanoate <=> ADP + Phosphate + (3R)-3-Isopropenyl-6-oxoheptanoyl-CoA (rxn04262, EC 6.2.1.-)
- ATP + CoA + (3R)-3-Isopropenyl-6-oxoheptanoate <=> PPi + AMP + (3R)-3-Isopropenyl-6-oxoheptanoyl-CoA (rxn04373, EC 6.2.1.-)